Reaction: nitrite + 3 NAD(+) + H2O = 3 NADH + nitrate
Not balanced or not checked.
Compounds:
- nitrite (MNXM107; chebi:16301), NO2, charge -1, SMILES O=N[O-]
- NAD(+) (MNXM8; chebi:57540), C21H26N7O14P2, charge -1, SMILES NC(=O)C1=CC=C[N+]([C@@H]2O[C@H](COP(=O)([O-])OP(=O)([O-])OC[C@H]3O[C@@H](N4C=NC5=C4N=CN=C5N)[C@H](O)[C@@H]3O)[C@@H](O)[C@H]2O)=C1
- H2O (WATER; mnx:WATER), H2O, charge 0, SMILES [H]O[H]
- NADH (MNXM10; chebi:57945), C21H27N7O14P2, charge -2, SMILES NC(=O)C1=CN([C@@H]2O[C@H](COP(=O)([O-])OP(=O)([O-])OC[C@H]3O[C@@H](N4C=NC5=C4N=CN=C5N)[C@H](O)[C@@H]3O)[C@@H](O)[C@H]2O)C=CC1
- nitrate (MNXM732398; chebi:17632), NO3, charge -1, SMILES O=[N+]([O-])[O-]

The same reaction in each source database:
- ModelSEED: 3 NADH + Nitrate = H2O + 3 NAD + Nitrite

Names: rbs_492

Source identifiers: ModelSEED rxn11159
MetaNetX MNXR136520
